TATN-1 Mutations Reveal a Novel Role for Tyrosine as a Metabolic Signal That Influences Developmental Decisions and Longevity in Caenorhabditis elegans
TATN-1 Mutations Reveal a Novel Role for Tyrosine as a Metabolic Signal That Influences Developmental Decisions and Longevity in Caenorhabditis elegans . Annabel A. Ferguson, et al. PLoS Genet. 2013 Dec;9(12):e1004020. PMC3868569, F1

(A) For dauer formation in C. elegans the daf-2/IGFR receptor lies upstream of a PI3 kinase signaling cascade consisting of age-1/PI3 kinase, the phosphoinoside-dependent kinase pdk-1, and the protein kinase B family kinases akt-1 and akt-2. Both AKT-1 and AKT-2 act to phosphorylate DAF-16/FOXO and prevent entry of this protein into the nucleus. Inhibition of AKT-1 leads to entry of DAF-16/FOXO into the nucleus without the activation of DAF-16 target genes. This suggested that other pathways acted to control the transcriptional activity of nuclear DAF-16/FOXO. The eak genes are a group of structurally unrelated genes which act in a cell non-autonomous manner to restrain the transcriptional activity of nuclear DAF-16/FOXO through an undefined molecular mechanism. (B) Tyrosine is degraded to fumarate and acetoacetate via a five step degradation pathway. Shown are the names and structures of the intermediates as well as the names of the enzymes which catalyze each step. Also shown are mutant alleles affecting enzymes in the pathway that are studied in this work.

Candidate Homo sapiens genes, from OCR of the figure and alias matching: PDK1, AKT1, AKT2
